4-Aminobenzenesulfonate
KEGG compound C06335
Also called: 4-Aminobenzenesulfonic acid; p-Aminobenzenesulfonic acid; Sulfanilic acid

Properties
  Formula: C6H7NO3S
  Exact mass: 173.0147
  Mol weight: 173.19

Reactions
  4-Aminobenzenesulfonate + 4-Aminobenzoate <=> 4-Carboxy-4'-sulfoazobenzene + 4 H+ (R05277, EC 1.7.1.-)
  4-Aminobenzenesulfonate + Oxygen + 2 H+ <=> 4-Sulfocatechol + Ammonia (R05279, EC 1.14.12.-)

Pathways
  Aminobenzoate degradation (map00627)
  Microbial metabolism in diverse environments (map01120)

Cross-references
  CAS: 121-57-3
  PubChem: 8571
  ChEBI: 27500
  J-GLOBAL: J2.924F
